Relations of Homo sapiens ARF4P2 in Comparative Toxicogenomics Database, through Pathway Commons

ARF4P2 is affected by aristolochic acid A [PMID 33212167].